Curated chemical-gene interactions, Comparative Toxicogenomics Database
Organism: Homo sapiens

The compound results in increased expression of mRNA:
- CDKN1A, TRPM8 (PMID 35236803)

The compound results in decreased activity of protein:
- TRPM8 (PMID 29054683)

Interactions in context:
- TRPM8 protein affects the reaction [the compound results in increased expression of CDKN1A mRNA] (PMID 35236803)
- the compound inhibits the reaction [Praziquantel results in increased activity of TRPM8 protein] (PMID 29054683)

Effects on cell and tissue processes:
- the compound results in decreased DNA replication, in HaCaT Cells (PMID 35236803)
- the compound results in decreased DNA replication, in Epithelial Cells, Cell Line, Tumor (PMID 35236803)
- TRPM8 protein affects the reaction [the compound results in decreased DNA replication], in HaCaT Cells (PMID 35236803)
- TRPM8 protein affects the reaction [the compound results in decreased DNA replication], in Epithelial Cells, Cell Line, Tumor (PMID 35236803)
- the compound inhibits the reaction [icilin results in increased positive regulation of cytosolic calcium ion concentration], in Cornea, Keratinocytes, Cell Line, Transformed (PMID 30524369)
- the compound inhibits the reaction [Menthol results in increased positive regulation of cytosolic calcium ion concentration], in Cornea, Keratinocytes, Cell Line, Transformed (PMID 30524369)
- the compound inhibits the reaction [[Praziquantel results in increased activity of TRPM8 protein] which results in increased positive regulation of cytosolic calcium ion concentration], in HEK293 Cells (PMID 29054683)
- the compound inhibits the reaction [Praziquantel results in increased positive regulation of cytosolic calcium ion concentration], in HEK293 Cells (PMID 29054683)
- the compound inhibits the reaction [Menthol results in increased positive regulation of monoatomic ion transmembrane transport], in Cornea, Keratinocytes, Cell Line, Transformed (PMID 30524369)

Compound: N-(3-aminopropyl)-2-(((3-methylphenyl) methyl)oxy)-N-(2-thienylmethyl)benzamide hydrochloride salt (MeSH C532415)
